sprn2 (ZFIN:ZDB-GENE-041221-1)
Organism: Danio rerio
Type: Gene Ontology causal activity model

Other statements:
- sprn2 (located in cell surface) [direct assay: PMID 16414019]